(2R)-3-sulfolactate:NADP+ oxidoreductase
KEGG reaction R07137

Equation:
(2R)-3-Sulfolactate + NADP+ <=> 3-Sulfopyruvate + NADPH + H+

Compounds:
  NADPH (C00005, C21H30N7O17P3)
  NADP+ (C00006, C21H29N7O17P3)
  H+ (C00080, H)
  3-Sulfopyruvate (C05528, C3H4O6S)
  (2R)-3-Sulfolactate (C11537, C3H6O6S)

Substrate-product pairs:
  NADPH / NADP+ (RC00001)
  3-Sulfopyruvate / (2R)-3-Sulfolactate (RC00031)

Pathways:
  Cysteine and methionine metabolism (map00270)
  Sulfoquinovose metabolism (map00566)
  Metabolic pathways (map01100)

Enzymes:
  (2R)-3-sulfolactate dehydrogenase (NADP+) (EC 1.1.1.338)

Orthologs:
  (2R)-3-sulfolactate dehydrogenase (NADP+) (comC, K16844)

Cross-references:
  RHEA: 15540
